# Hspb6 (heat shock protein family B (small) member 6)

Organism: Mus musculus
Source: PhosphoSitePlus regulatory sites

Modified sites with a known effect (2):
- S10 phosphorylation: IPVPVQPsWLRRASA | domain Crystallin | process: apoptosis, inhibited; transcription, inhibited | note: decreased ANP mRNA expression | PMID 32218573
- S16 phosphorylation: PSWLRRAsAPLPGFS | domain Crystallin | function: activity, induced; molecular association, regulation; intracellular localization; protein processing; activity, inhibited | process: apoptosis, altered; cell growth, induced; cell differentiation, induced; apoptosis, inhibited; transcription, induced; cytoskeletal reorganization; signaling pathway regulation | protein binding: PPA1 (induced); HSP20 (disrupted) | note: regulates IL-6/STAT3 signaling pathway;  differentiation ?broblasts to myo?broblasts, fibrotic remodeling; increase IL-6 expression; inhibit endoplasmic reticulum OGD/R -related structural changes and Golgi apparatus OGD/R -related fragmentation; Reduced mitochondrial fragmentation. Bcl-2 expression increased, Bax expression decreased.;  nuclear translocation of STAT3;  increases the level of Golgi stress-related proteins but decreases the level ER stress-related proteins | PMID 19850943; 20854253; 23713735; 24244723; 30845231; 31061921

Protein type: Chaperone; Heat shock protein
UniProt: Q5EBG6
